Reaction: H+ + NADPH + Quinonoid 6,7-dimethyl dihydropteridine <-> NADP+ + 6,7-Dimethyl-tetrahydropteridine (SABIO-RK)

Rattus norvegicus: 6,7-dihydropteridine reductase (EC 1.5.1.34).
  Quinonoid 6,7-dimethyl dihydropteridine + H+ + NADPH => NADP+ + 6,7-Dimethyl-tetrahydropteridine; rate law Sequential ordered Bi Bi; recombinant; Ki(NADPH) 2.2e-06 M, kcat/Km(NADPH) 2.5e+05 M^-1 s^-1, Km(Quinonoid 6,7-dimethyl dihydropteridine) 3.8e-05 M, kcat 37 s^-1, Km(NADPH) 0.00015 M
Rattus norvegicus: 6,7-dihydropteridine reductase (EC 1.5.1.34), Qdpr (P11348). Source: Characterization and Nucleotide Binding Properties of a Mutant Dihydropteridine Reductase Containing an Aspartate 37-Isoleucine Replacement (PMID 1639779).
  Quinonoid 6,7-dimethyl dihydropteridine + NADPH + H+ => NADP+ + 6,7-Dimethyl-tetrahydropteridine; tissue liver; inhibited by Aminopterin; Kd(Aminopterin) 3.3e-06 M, Kd(Aminopterin) 2.8e-06 M
  Quinonoid 6,7-dimethyl dihydropteridine + NADPH + H+ => 6,7-Dimethyl-tetrahydropteridine + NADP+; tissue liver; Km(NADPH) 0.00044 M, Km(Quinonoid 6,7-dimethyl dihydropteridine) 4.3e-05 M, Ki(NADPH) 3.6e-06 M, kcat 26 s^-1, kcat/Km(NADPH) 6e+04 M^-1 s^-1
  H+ + Quinonoid 6,7-dimethyl dihydropteridine + NADPH => 6,7-Dimethyl-tetrahydropteridine + NADP+; tissue liver; inhibited by Aminopterin; Kd(Aminopterin) 1.5e-06 M, Kd(Aminopterin) 2.1e-05 M